Organism: Mus musculus
Source: CORUM 5.0

Subunits:
1. Rsph1
2. Rsph4a
3. Rsph9

Complex: Rsph1-Rsph4a-Rsph9 complex